MNXR182911: 1,2-Diacyl-sn-glycerol acylhydrolase

Reaction: 2-Glyceride + Fatty acid = 1,2-Diacyl-sn-glycerol + H2O
Not balanced or not checked.
Compounds:
- 2-Glyceride (MNXM734333; seedM:cpd01431), C4H7O4*, charge 0, SMILES [*]C(=O)OC(CO)CO
- Fatty acid (MNXM739622; seedM:cpd19000), CHO2*, charge 0, SMILES [*]C(=O)O[H]
- 1,2-Diacyl-sn-glycerol (MNXM738572; seedM:cpd19004), C5H6O5*2, charge 0, SMILES [*]C(=O)OCC(CO)OC([*])=O
- H2O (WATER; mnx:WATER), H2O, charge 0, SMILES [H]O[H]

The same reaction in each source database:
- ModelSEED rxn39353 (1,2-Diacyl-sn-glycerol acylhydrolase): H2O + 1,2-Diacyl-sn-glycerol = H+ + 2-Glyceride + Fatty acid
